GNB1: pathway-derived functional interactions
Reactome functional interaction network. Organism: Homo sapiens.

GNB1 acts on [activation, same complex, shared input] CDC42, PIK3R1, PLCB1, PLCB2, PLCB3, STRN.
GNB1 acts on [activation, same reaction] LCK, SRC.
GNB1 acts on [activation] BCAR1, CD247, CD3D, CD3E, CD3G, CD4, HLA-DRA, HLA-DRB1, HRAS, MAPK11, MAPK14, NOS3, PIK3CB, PTK2, PTPN11, PTPN6, PXN, RAC1, SHC1, TRAV3, TRB.
GNB1 acts on [catalysis, same complex, shared input] ADCYAP1, ADCYAP1R1, ADM, ADM2, ADORA2A, ADRB1, ADRB2, ADRB3, AVP, AVPR2, CALCA, CALCB, CALCR, CALCRL, CGA, CRH, CRHR1, CRHR2, DRD1, DRD5, FSHB, FSHR, GHRH, GHRHR, GIP, GIPR, GLP1R, GLP2R, GPBAR1, GPHA2, GPHB5, GPR15, GPR150, GPR176, GPR20, GPR25, GPR27, GPR32, GPR39, GPR45, GPR83, GPR84, HRH2, HTR4, HTR6, HTR7, IAPP, INSL3, LHB, LHCGR, MC1R, MC2R, MC3R, MC4R, MC5R, NPS, NPSR1, P2RY11, PTGDR, PTGER2, PTGER4, PTGIR, PTH, PTH1R, PTH2, PTH2R, PTHLH, RAMP1, RAMP2, RAMP3, RLN2, RLN3, RXFP1, RXFP2, SCT, SCTR, TAAR1, TSHB, TSHR, VIP, VIPR1, VIPR2.
GNB1 acts on [catalysis] GRK3.
GNB1 acts on and is acted on by [activation, catalysis, same complex, shared input] GCG.
GNB1 acts on and is acted on by [activation, catalysis] GRK2.
GNB1 acts on and is acted on by [activation, same complex, same reaction, shared input] CXCL12, CXCR4.
GNB1 acts on and is acted on by [activation, same complex, shared input] ESR1.
GNB1 acts on and is acted on by [catalysis, same complex, shared input] ADORA2B, GCGR, GNAS, GNG2, POMC.
GNB1 acts on and is inhibited (-) by [activation, inhibition, same complex, same reaction, shared input] GNAI1, GNAI2, GNAI3, GNAZ.
GNB1 acts on and is inhibited (-) by [activation, inhibition, same complex, same reaction] GNAO1.
GNB1 acts on and is inhibited (-) by [activation, inhibition] RGS1.
GNB1 is acted on by [activation, catalysis, same complex, shared input] F2RL2, F2RL3.
GNB1 is acted on by [activation, same complex, shared input] CXCR3, F2R, LPAR1, PF4.
GNB1 is acted on by [activation] AR, ESR2, SMO.
GNB1 is acted on by [catalysis, same complex, shared input] CYSLTR1, CYSLTR2, GABBR1, GABBR2, GNA11, GNA14, GNA15, GNAQ, GRIK3, OPN1LW, OPN1SW, OPRM1, PDYN.
GNB1 is acted on by [catalysis] GRK5.
GNB1 is functionally linked, without direction, to [catalysis, inhibition, same complex, shared input] RHO.
GNB1 is functionally linked, without direction, to [same complex, same reaction, shared input] FFAR1, FFAR4, GNAT3, GRP.
GNB1 is functionally linked, without direction, to [same complex, same reaction] OPN1MW3.
GNB1 is functionally linked, without direction, to [same complex, shared input] ACKR3, ADORA1, ADORA3, ADRA1A, ADRA1B, ADRA1D, ADRA2A, ADRA2B, ADRA2C, AGT, AGTR1, AGTR2, ANXA1, APLN, APLNR, APP, ARHGEF6, AVPR1A, AVPR1B, BDKRB1, BDKRB2, BTK, C3, C3AR1, C5, C5AR1, CASR, CBL, CCK, CCKAR, CCKBR, CCL1, CCL13, CCL16, CCL19, CCL20, CCL21, CCL23, CCL25, CCL27, CCL28, CCL4, CCL5, CCR1, CCR10, CCR2, CCR3, CCR4, CCR5, CCR6, CCR7, CCR8, CCR9, CCT2, CCT3, CCT4, CCT5, CCT6A, CCT7, CCT8, CHRM1, CHRM2, CHRM3, CHRM4, CHRM5, CNR1, CNR2, CORT, CX3CL1, CX3CR1, CXCL1, CXCL10, CXCL11, CXCL13, CXCL16, CXCL2, CXCL3, CXCL5, CXCL6, CXCL8, CXCL9, CXCR1, CXCR2, CXCR5, CXCR6, DRD3, DRD4, EDN1, EDN2, EDN3, EDNRA, EDNRB, F2, F2RL1, FFAR2, FFAR3, FPR1, FPR2, FPR3, FZD2, FZD3, FZD4, FZD5, FZD6, GAL, GALR1, GALR2, GALR3, GAST, GHRL, GHSR, GNA12, GNA13, GNAT1, GNRH1, GNRH2, GNRHR, GNRHR2, GPER1, GPR132, GPR143, GPR17, GPR18, GPR183, GPR31, GPR37, GPR37L1, GPR4, GPR65, GPR68, GPRC6A, GRM1, GRM2, GRM3, GRM4, GRM5, GRM6, GRM7, GRM8, GRPR, HCAR1, HCAR2, HCAR3, HCRT, HCRTR1, HCRTR2, HDAC5, HEBP1, HRH1, HRH4.
GNB1 is functionally linked, without direction, to [same complex, shared input] HTR1B, HTR1D, HTR1E, HTR1F, HTR2A, HTR2B, HTR2C, HTR5A, INSL5, KCNJ10, KCNJ12, KCNJ15, KCNJ16, KCNJ2, KCNJ3, KCNJ4, KCNJ5, KCNJ6, KCNJ9, KISS1, KISS1R, KNG1, LPAR2, LPAR3, LPAR4, LPAR5, LPAR6, LTB4R, LTB4R2, MCHR1, MCHR2, MLN, MLNR, MT-RNR2, MTNR1A, MTNR1B, NMB, NMBR, NMS, NMU, NMUR1, NMUR2, NPB, NPBWR1, NPBWR2, NPFF, NPFFR1, NPFFR2, NPW, NPY, NPY1R, NPY2R, NPY4R, NPY5R, NTS, NTSR1, NTSR2, OPN4, OPRD1, OPRK1, OPRL1, OR10A6, OR10G3, OR10G4, OR10G7, OR10H2, OR10H5, OR10J5, OR10S1, OR10X1, OR11A1, OR11H4, OR11H6, OR13C3, OR14A2, OR14J1, OR1A1, OR1C1, OR1D2, OR1D5, OR1E1, OR1N2, OR2A1, OR2A25, OR2A7, OR2AT4, OR2B11, OR2C1, OR2F1, OR2J1, OR2J2, OR2J3, OR2L13, OR2M2, OR2M7, OR2S2, OR2T1, OR2T4, OR2W1, OR2W3, OR3A1, OR4C12, OR4D2, OR4F17, OR4L1, OR4Q3, OR51B5, OR51D1, OR51E1, OR51E2, OR51L1, OR52B6, OR56A4, OR5AL1, OR5D14, OR5K1, OR5P3, OR6F1, OR6P1, OR7C1, OR7D4, OR7G2, OR8B3, OR8D1, OR8K3, OR8U8, OR9G1, OXER1, OXGR1, OXT, OXTR, P2RY1, P2RY10, P2RY12, P2RY13, P2RY14, P2RY2, P2RY4, P2RY6, PAK1, PDCL, PENK, PIK3CA, PIK3CG, PIK3R5, PIK3R6, PMCH, PNOC, PPBP, PPY.
GNB1 is functionally linked, without direction, to [same complex, shared input] PROK1, PROK2, PROKR1, PROKR2, PSAP, PTAFR, PTGDR2, PTGER1, PTGER3, PTGFR, PYY, QRFP, QRFPR, RACK1, RXFP3, RXFP4, S1PR2, S1PR3, S1PR4, S1PR5, SAA1, SST, SSTR1, SSTR2, SSTR3, SSTR4, SSTR5, SUCNR1, TAC1, TAC3, TACR1, TACR2, TACR3, TAS1R1, TAS1R2, TAS1R3, TAS2R1, TAS2R10, TAS2R13, TAS2R14, TAS2R16, TAS2R19, TAS2R20, TAS2R3, TAS2R30, TAS2R31, TAS2R38, TAS2R39, TAS2R4, TAS2R40, TAS2R41, TAS2R42, TAS2R43, TAS2R45, TAS2R46, TAS2R5, TAS2R50, TAS2R60, TAS2R7, TAS2R8, TAS2R9, TCP1, TRH, TRHR, UBQLN1, UTS2, UTS2B, UTS2R, XCL1, XCL2, XCR1.
GNB1 is functionally linked, without direction, to [same complex] GNAL, GNAT2, GNG10, GNG11, GNG12, GNG13, GNG3, GNG4, GNG5, GNG7, GNG8, GNGT1, GNGT2, TGM2.
GNB1 is functionally linked, without direction, to [same reaction] BLK, FGR, FYN, GPR119, HCK, JAK2, LEP, LYN, VAV1, YES1.
GNB1 is functionally linked, without direction, to [shared input] CCL11.
GNB1 is inhibited by (-) [inhibition, same complex, shared input] TBXA2R.
GNB1 is inhibited by (-) [inhibition] GPSM1, GPSM3, SAG.